MNXR156969: Exchange of 1-Eicosatrienoylglycerophosphocholine (Delta 11, 14, 17)

Reaction: 1-Eicosatrienoylglycerophosphocholine (Delta 11, 14, 17) [side 1] = 1-Eicosatrienoylglycerophosphocholine (Delta 11, 14, 17) [side 2]
Mass and charge balanced. Transport between compartments.
Compounds:
- 1-Eicosatrienoylglycerophosphocholine (Delta 11, 14, 17) (MNXM744810; biggM:pcholet_hs), C28H53NO7P, charge 1, SMILES CC/C=C/C/C=C\C/C=C\CCCCCCCCCC(=O)OCC(O)COP(=O)(O)OCC[N+](C)(C)C

The same reaction in each source database:
- BiGG EX_pcholet_hs_e (Exchange of 1-Eicosatrienoylglycerophosphocholine (Delta 11, 14, 17)): 1-Eicosatrienoylglycerophosphocholine (Delta 11, 14, 17) [model boundary] = 1-Eicosatrienoylglycerophosphocholine (Delta 11, 14, 17) [extracellular]
- BiGG PCHOLET_HSt1e (Transport of 1-Eicosatrienoylglycerophosphocholine (Delta 11, 14, 17), Vescicular): 1-Eicosatrienoylglycerophosphocholine (Delta 11, 14, 17) [cytosol] = 1-Eicosatrienoylglycerophosphocholine (Delta 11, 14, 17) [extracellular]
